hexacosanal (cpd24940) in ModelSEED biochemistry

formula C26H52O, charge 0, mass 380.0; SMILES CCCCCCCCCCCCCCCCCCCCCCCCCC=O; InChIKey QAXXQMIHMLTJQI-UHFFFAOYSA-N

MetaCyc CPD-7883

Formed in:
- NADP + 1-Hexacosanol <=> NADPH + H+ + hexacosanal (rxn36117, EC 1.1.1.71)
- NAD + 1-Hexacosanol <=> NADH + H+ + hexacosanal (rxn36118, EC 1.1.1.71)
- O2 + 1-Hexacosanol => H2O2 + hexacosanal (rxn37771)
Consumed in:
- H2O + NAD + hexacosanal => NADH + 2 H+ + hexacosanoate (rxn19112, EC 1.2.1.5)
- H+ + hexacosanal <=> CO + n-pentacosane (rxn28932)
- H2O + NADP + hexacosanal => NADPH + 2 H+ + hexacosanoate (rxn36515, EC 1.2.1.5)